L-ornithine and L-aspartate (LOLA) as a Potential Treatment Candidate for ME/CFS and Long COVID
Systems Modeling Reveals Shared Metabolic Dysregulation and Potential Treatments in ME/CFS and Long COVID. Gong-Hua Li, et al. Int J Mol Sci. 2025 Jul;26(13). PMC12250530, F4

L-ornithine and L-aspartate (LOLA) as a Potential Treatment Candidate for ME/CFS and Long COVID. L-aspartate potentially can help counteract the observed decrease in asparagine/aspartate in both ME/CFS and Long COVID. L-ornithine, as the metabolic product of arginine, potentially can help restore the balance of the down-regulated pathway of arginine and proline metabolism in ME/CFS. Additionally, the combined use of these amino acids could enhance urea cycle efficiency, which is critical in removing ammonia and reducing fatigue symptoms commonly associated with these conditions. Besides, emerging evidence suggests LOLA can improve mitochondrial function, thereby potentially enhancing energy metabolism in patients with ME/CFS and Long COVID. Red arrows denote the increase or upregulation of the corresponding metabolites or pathways, and blue arrows denote the decrease or downregulation
